Organism: Arabidopsis thaliana
Source: AraCyc PMN 17

Steps:
1. Oxidized-ResA-Proteins + a reduced thioredoxin => Reduced-ResA-Proteins + an oxidized thioredoxin
   no enzyme is linked to this step in the database
2. Apocytochromes-c-Disulfide + Reduced-ResA-Proteins => an apo-[c-type cytochrome] + Oxidized-ResA-Proteins
   enzyme: enzyme, encoded by AT1G21350
3. protoheme + an apo-[c-type cytochrome] => a c-type cytochrome (EC 4.4.1.17)
   no enzyme is linked to this step in the database

Genes (1): AT1G21350

The pathway described above is: cytochrome c biogenesis (system II type)

Identifier: PWY-8146
Pathway class: Cytochrome c Biogenesis; Protein Modification
Linked pathways: protoheme -> heme b biosynthesis I (aerobic)
References: PMID 10647174, 1310666, 19721088, 30563894

Summary:
General background C-type cytochromes (cytC) are electron-transfer proteins that have one or more heme c groups. They are characterized by the covalent attachment of the heme to the polypeptide chain via two (or rarely one) thioether bonds formed between thiol groups of cysteine residues and vinyl groups of a protoheme molecule. The two cysteine residues almost always occur in the amino-acid sequence CXXCH [PMID 10647174]. C-type cytochromes possess a wide range of properties and function in a large number of different redox processes. In general, the differences in c-type cytochromes among bacteria are much larger than those among animal species. The use of the term term "c-type cytochromes" was introduced to distinguish this family of diverse proteins from the well-characterized mitochondrial protein, which is often referred to as "cytochrome c". Bacterial c-type cytochromes function in the electron transport chains of bacteria with many different types of energy metabolism, including phototrophs, methylotrophs, denitrifiers, sulfate reducers and the nitrogen-fixers. The biogenesis of c-type cytochromes involves covalent attachment of protoheme to two cysteines at a conserved CXXCH sequence in the apocytochrome. The histidine residue acts as an axial ligand to the heme iron. Three unique cytochrome c assembly pathways, known as systems I, II, and III, have ben described. This pathway describes system III, which is found in the mitochondria of fungi, vertebrates, invertebrates, and sme protozoa. About This Pathway The first indication for the existence of the system II pathway was the discovery that the ccsA gene (named for cytochrome c synthesis) in chloroplasts contains a WWD domain (a tryptophan-rich domain that is known to maintain a heme molecule in the reduced state by two external histidines) that is different from that found in the bacterial CcmF genes of system I [PMID 1310666]. The gene was later shown to be required for cytochrome f biosynthesis (cytochrome f, a part of the cytochrome b6f complex, is analogous to cytochrome c1 of the bc1 complex and contains the CXXCH motif), and led to the discovery of the rest of the involved genes [PMID 8617725, 9395519, 9504916]. Analogous genes were discovered in the Gram-positive bacterium Bacillus subtilis [PMID 9068642, 9226261, 10844653] and the β-proteobacterium Bordetella pertussis [PMID 11069671, 11881892, 15937156]. The system is now known to operate in a wide range of organisms, including chloroplasts, Gram-positive bacteria, cyanobacteria, most β-proteobacteria, some δ-proteobacteria, and all ε-proteobacteria [PMID 19721088]. In organisms that utilize system II the apocytochrome polypeptide, upon translocation from the cytosol, is exposed to the activity of EC 1.8.4.15, which forms a disulfide bridge between the two cysteines in the CXXCH motif. This bridge must be reduced before the heme molecule can be attached to the polypeptide. System II uses reducing equivalents from inside the cell (likely thioredoxin) to reduce the cysteine residues. Dedicated thioredoxin-related proteins called ResA (in Bacillus subtilis) and CcsX (in Bordetella pertussis) can reduce the cysteines directly [PMID 11069671, 12637552, 15667290]. These proteins are kept in their reduced active form by the DsbD protein, or by the similar, smaller protein CcdA [PMID 9068642, 9226261, 11844773]. The other components of system II are the CcsA and CcsB proteins, which form a tight complex with the activity of EC 4.4.1.17. In a few bacterial species (such as Helicobacter, Bacteroides, and Wolinella) the two proteins are fused into one large ORF called CcsBA. The two proteins are membrane-bound. CcsA, which has either eight or six transmembrane domains [PMID 9560218, 12427766, 17706591], contains the WWD domain that binds the heme molecule, as well as conserved histidine residues that are believed to help keep the heme iron in its reduced form. The reduced heme molecule moves from the cytosol through CcsA until it reaches the WWD domain, where it is liganded in place. CcsB has four transmembrane domains, with the third and fourth separated by a large periplasmic domain that includes the apocytochrome c CXXCH recognition function. CcsB thus recruites the apocytochrome polypeptide and presents it to the heme bound to CcsA [PMID 30563894].
